P2RY6 (Homo sapiens): relations recorded in Comparative Toxicogenomics Database
Pathway Commons computed the links between genes from records about chemicals. Many just mean that two genes share a chemical or a treatment in the cited papers.

P2RY6 controls expression of MAPK1 [PMID 24418705]; MAPK3 [PMID 24418705].
P2RY6 has its expression controlled by TGFB1 [PMID 30165855].
P2RY6 is affected by 17beta-estradiol [PMID 30165855]; 2,3,7,8-tetrachlorodibenzodioxine [PMID 22298810, 29704546]; Arsenic [PMID 36861143]; CGP 52608 [PMID 28238834]; CH-223191 [PMID 29704546]; Copper [PMID 19747488]; Licochalcone B [PMID 33647349]; N(alpha)-methyl-L-tryptophan [PMID 31054353]; Zinc deficiency [PMID 18316168]; aflatoxin B1 [PMID 22100608, 30157460]; all-trans-retinoic acid [PMID 33167477]; benzo[a]pyrene [PMID 20064835, 22228805, 22316170, 23735875, 27901495, 30157460]; benzo[e]pyrene [PMID 30157460]; bis(2-ethylhexyl) phthalate [PMID 31163220]; bisphenol A [PMID 25181051, 29718440]; cadmium atom [PMID 33194959, 35301059]; cisplatin [PMID 27392435]; copper(II) sulfate [PMID 19549813]; dicrotophos [PMID 28302478]; doxorubicin [PMID 29803840]; hydrogen peroxide [PMID 20044591]; methapyrilene [PMID 30157460]; methylmercury compound [PMID 22129749]; nickel atom [PMID 24768652, 25583101]; niclosamide [PMID 36318118].
P2RY6 is affected by quercitrin [PMID 25193878]; silicon dioxide [PMID 25895662]; sodium dichromate [PMID 17685462]; sulforaphane [PMID 31838189]; urethane [PMID 28818685].
P2RY6 is in a complex with RORA.